Gene cluster studied by experiment.
Organism: Colwellia echini
Genome: NZ_PJAI02000005.1, 97665-174649
Loci: CWS31_RS06455-CWS31_RS06695
Evidence: RNA-Seq, analysis of reaction products, enzyme activity assay
PMID: 31915221

Genes in order:

CWS31_RS06455, 97666-98655 (-): CAZyme, GH16_17
CWS31_RS06460, 98833-100599 (-): Ig-like domain-containing protein
CWS31_RS06465, 100731-104360 (-): TonB-dependent receptor
CWS31_RS06470, 104898-106337 (-): aldehyde dehydrogenase family protein
CWS31_RS06475, 106334-107485 (-): mandelate racemase/muconate lactonizing enzyme family protein
CWS31_RS06480, 108209-108598 (-): nuclear transport factor 2 family protein
CWS31_RS06485, 108755-109372 (-): DsbA family protein
CWS31_RS06490, 109366-110232 (-): MBL fold metallo-hydrolase
CWS31_RS06495, 110349-111245 (+): transcription factor, HTH_1
CWS31_RS06500, 111971-112399 (-): hypothetical protein
CWS31_RS06505, 112518-113297 (-): glucose 1-dehydrogenase
CWS31_RS06510, 113518-115083 (+): transporter, TC 2.A.1.1.55
CWS31_RS06515, 115178-116086 (+): 2-dehydro-3-deoxygalactonokinase
CWS31_RS06520, 116091-116726 (+): 2-dehydro-3-deoxy-6-phosphogalactonate aldolase
CWS31_RS06525, 116821-117990 (+): mandelate racemase/muconate lactonizing enzyme family protein
CWS31_RS06530, 118254-119000 (-): transcription factor, GntR,DBD-SUPERFAMILY + 0037767
CWS31_RS06535, 119628-121475 (+): DUF5011 domain-containing protein
CWS31_RS06540, 121761-123230 (+): sulfatase-like hydrolase/transferase
CWS31_RS06545, 123518-125293 (-): sulfatase-like hydrolase/transferase
CWS31_RS06550, 125637-126068 (+): prepilin-type N-terminal cleavage/methylation domain-containing protein
CWS31_RS06560, 126753-129083 (+): CAZyme, GH16_13 + CBM16 + CBM16
CWS31_RS06570, 129525-131552 (-): transporter, TC 1.B.52.2.1
CWS31_RS06575, 131812-132336 (+): prepilin-type N-terminal cleavage/methylation domain-containing protein
CWS31_RS06580, 132597-133361 (-): transcription factor, TrmB,DBD-SUPERFAMILY + 0040266
CWS31_RS06585, 133536-134450 (-): dihydrodipicolinate synthase family protein
CWS31_RS06590, 134531-135439 (-): CAZyme, GH16_3
CWS31_RS06595, 135854-137530 (+): transporter, TC 2.A.21.3.7
CWS31_RS06600, 137530-138420 (+): SMP-30/gluconolactonase/LRE family protein
CWS31_RS06605, 138440-139219 (+): SDR family oxidoreductase
CWS31_RS06610, 139332-140936 (+): sulfatase-like hydrolase/transferase
CWS31_RS06615, 140959-142137 (+): mandelate racemase/muconate lactonizing enzyme family protein
CWS31_RS06620, 142747-143721 (-): transposase
CWS31_RS06625, 144056-145513 (+): sulfatase-like hydrolase/transferase
CWS31_RS06630, 146012-146986 (-): transposase
CWS31_RS06635, 147107-149455 (-): alkaline phosphatase D family protein
CWS31_RS06645, 150444-154157 (-): hypothetical protein
CWS31_RS06650, 154748-155851 (-): CAZyme, GH16_17
CWS31_RS06655, 156554-158461 (-): CAZyme, GH16_13
CWS31_RS06660, 158524-160506 (-): VCBS repeat-containing protein
CWS31_RS06665, 160558-161700 (-): CAZyme, GH16_13
CWS31_RS06670, 161824-163308 (-): sulfatase-like hydrolase/transferase
CWS31_RS06675, 163420-164937 (-): sulfatase-like hydrolase/transferase
CWS31_RS06680, 165824-168274 (-): CAZyme, GH167
CWS31_RS06685, 168473-170749 (-): CAZyme, GH82
CWS31_RS06690, 170875-173523 (-): CAZyme, GH82
CWS31_RS06695, 173897-174649 (+): transcription factor, GntR,DBD-SUPERFAMILY + 0043758

Name of this entry: carrageenan degradation locus of Colwellia echini (PUL0458).